MNXR176546: RXN-12992.c

Reaction: (9Z,12Z,15Z)-octadecatrienoyl-CoA (MNXM1104785) + ACP (MNXM740696) = a linolenoyl [acp] (MNXM490904) + CoA (MNXM727276)
Not balanced or not checked.

The same reaction in each source database:
- ModelSEED rxn23295 (RXN-12992.c): ACP + alpha-Linolenoyl-CoA = CoA + a linolenoyl [acp]
